microRNA: hsa-miR-1277-5p
Species: Homo sapiens
Database: miRTarBase
Content: experimentally tested microRNA to target interactions; genes are those of the organism named

Weak evidence from HITS-CLIP, PMID 19536157 (4):
- CRIPT (CXXC repeat containing interactor of PDZ3 domain)
- FMNL2 (formin like 2)
- RPL24 (ribosomal protein L24)
- ZPBP (zona pellucida binding protein)

Weak evidence from HITS-CLIP, PMID 21572407 (45):
ADD2, AHCYL2, ARHGEF11, BRMS1L, C18orf32, CADM1, CNTNAP5, CXCL5, DCAF4L1, GREB1L, HERPUD2, HHIP, IGF1R, IGFBP1, IKZF2, KCNB1, KIAA1671, LONRF3, MAPK6, MCAM, MED28, MFAP5, MOSMO, NBPF10, NCK2,
NR2C2, PCDH7, PRIMA1, PRRC2C, SIK3, SLC25A12, SLC45A4, SNRK, SPRED1, SRGAP2, STAM, STYX, TAOK1, TMEM178B, TTYH3, UNK, WDR12, WDTC1, ZBTB7A, ZMAT3

Weak evidence from HITS-CLIP, PMID 23313552 (5):
AQP3 EPDR1 NECAB1 L1CAM SLC6A5

Weak evidence from HITS-CLIP, PMID 23824327 (15):
ANTXR2 CEP97 DHX36 DNAAF9 EMC3 KYNU LANCL3 NEGR1 NSUN3 PALS2 RNF168 SLCO1B3 SLITRK4 SMCHD1 TSPAN1

Weak evidence from HITS-CLIP, PMID 24906430 (3):
- ACVR2B (activin A receptor type 2B)
- CD2AP (CD2 associated protein)
- PCK1 (phosphoenolpyruvate carboxykinase 1)

Weak evidence from HITS-CLIP, PMID 27418678 (2):
ADAT2 KIF14

Weak evidence from PAR-CLIP, HITS-CLIP, PMID 21572407 (38):
AP1AR, ARID5B, ASH1L, ATP2B4, ATP7A, ATXN3, BLOC1S4, BRCC3, C4orf33, CDON, EPHA1, ERC1, FBXL18, FUBP1, HOOK1, MARCHF3, NUP37, PELP1, PLCXD1, PLEKHM3, PPP2R5E, QKI, RAB11FIP3, RBM23, RHCG,
ROCK2, SAMD12, SERTM1, SMAD9, SSPN, TAGLN2, TIMM10, TTC39B, ZBTB18, ZHX3, ZNF264, ZNF551, ZNF562

Weak evidence from PAR-CLIP, PMID 20371350 (35):
NR3C1, PSAT1, ZNF460, CCDC14, CPSF6, NHS, MB21D2, IRF2BP2, MSANTD4, PANK3, NOLC1, RPS15A, ALKBH5, TRMT112, ZNF529, SPRTN, EXOC8, INO80D, CCDC80, CMTM6, TM9SF3, HUWE1, ZNF557, POU2F1, SLC29A1,
CCL11, ATXN1, ERGIC2, XPOT, DDX3X, YDJC, GRPEL2, MASTL, ZRANB1, SVIP

Weak evidence from PAR-CLIP, PMID 21572407 (78):
- DDX17 (DEAD-box helicase 17)
- RPL37 (ribosomal protein L37)
- CDK1 (cyclin dependent kinase 1)
- CA8 (carbonic anhydrase 8 (inactive))
- DDHD2 (DDHD domain containing 2)
- FAM135A (family with sequence similarity 135 member A)
- FKBP1A (FKBP prolyl isomerase 1A)
- TRIM4 (tripartite motif containing 4)
- CALML4 (calmodulin like 4)
- GNB1 (G protein subunit beta 1)
- TNPO1 (transportin 1)
- EPM2AIP1 (EPM2A interacting protein 1)
- DDX52 (DExD-box helicase 52)
- DUSP8 (dual specificity phosphatase 8)
- RGMB (repulsive guidance molecule BMP co-receptor b)
- CNKSR3 (CNKSR family member 3)
- GIMAP7 (GTPase, IMAP family member 7)
- AKAP11 (A-kinase anchoring protein 11)
- ARL13B (ARF like GTPase 13B)
- SGPP2 (sphingosine-1-phosphate phosphatase 2)
- TRIB1 (tribbles pseudokinase 1)
- C15orf40 (chromosome 15 open reading frame 40)
- GNL3 (G protein nucleolar 3)
- CANX (calnexin)
- SYF2 (SYF2 pre-mRNA splicing factor)
- UHMK1 (U2AF homology motif kinase 1)
- FAR2 (fatty acyl-CoA reductase 2)
- SART3 (spliceosome associated factor 3, U4/U6 recycling protein)
- ZFP36L2 (ZFP36 like 2 zinc finger CCCH-type)
- RAP1A (RAP1A, member of RAS oncogene family)
- SPPL3 (signal peptide peptidase like 3)
- XKR9 (XK related 9)
- TP53RK (TP53 regulating kinase)
- OSBP2 (oxysterol binding protein 2)
- PPIL1 (peptidylprolyl isomerase like 1)
- APOL6 (apolipoprotein L6)
- NR6A1 (nuclear receptor subfamily 6 group A member 1)
- TRAF5 (TNF receptor associated factor 5)
- RASSF6 (Ras association domain family member 6)
- TBX4 (T-box transcription factor 4)
- FOXP1 (forkhead box P1)
- ZNF556 (zinc finger protein 556)
- HSBP1 (heat shock factor binding protein 1)
- OPN5 (opsin 5)
- ZFP36L1 (ZFP36 like 1 zinc finger CCCH-type)
- PPP2R5C (protein phosphatase 2 regulatory subunit B'gamma)
- DAPK1 (death associated protein kinase 1)
- MYZAP (myocardial zonula adherens protein)
- ARK2N (arkadia (RNF111) N-terminal like PKA signaling regulator 2N)
- NUMB (NUMB endocytic adaptor protein)
- PPP1R15B (protein phosphatase 1 regulatory subunit 15B)
- ENPP5 (ectonucleotide pyrophosphatase/phosphodiesterase family member 5)
- GOLGA7 (golgin A7)
- HOXA9 (homeobox A9)
- NLRP8 (NLR family pyrin domain containing 8)
- IRS1 (insulin receptor substrate 1)
- RTL6 (retrotransposon Gag like 6)
- FAM120AOS (family with sequence similarity 120 member A opposite strand)
- STOX2 (storkhead box 2)
- LHFPL2 (LHFPL tetraspan subfamily member 2)
- BCORL1 (BCL6 corepressor like 1)
- ANXA5 (annexin A5)
- RORA (RAR related orphan receptor A)
- SERTAD2 (SERTA domain containing 2)
- CCND2 (cyclin D2)
- WARS2 (tryptophanyl tRNA synthetase 2, mitochondrial)
- HIGD1A (HIG1 hypoxia inducible domain family member 1A)
- NDFIP2 (Nedd4 family interacting protein 2)
- VGLL2 (vestigial like family member 2)
- ZNF275 (zinc finger protein 275)
- PRR14L (proline rich 14 like)
- FAM177A1 (family with sequence similarity 177 member A1)
- ARL8A (ARF like GTPase 8A)
- BTN3A3 (butyrophilin subfamily 3 member A3)
- FREM2 (FRAS1 related extracellular matrix 2)
- TSPAN14 (tetraspanin 14)
- ACBD5 (acyl-CoA binding domain containing 5)
- KLF6 (KLF transcription factor 6)

Weak evidence from PAR-CLIP, PMID 22012620 (21):
- ABCC4 (ATP binding cassette subfamily C member 4 (PEL blood group))
- ACBD7 (acyl-CoA binding domain containing 7)
- BMPR1A (bone morphogenetic protein receptor type 1A)
- C19orf12 (chromosome 19 open reading frame 12)
- CCN2 (cellular communication network factor 2)
- CERCAM (cerebral endothelial cell adhesion molecule)
- CPEB2 (cytoplasmic polyadenylation element binding protein 2)
- CREBRF (CREB3 regulatory factor)
- FBXO47 (F-box protein 47)
- GTF2A1 (general transcription factor IIA subunit 1)
- GULP1 (GULP PTB domain containing engulfment adaptor 1)
- MEAF6 (MYST/Esa1 associated factor 6)
- RFX7 (regulatory factor X7)
- SAR1B (secretion associated Ras related GTPase 1B)
- SHISA2 (shisa family member 2)
- SLC7A11 (solute carrier family 7 member 11)
- SNTB2 (syntrophin beta 2)
- TGIF1 (TGFB induced factor homeobox 1)
- ZBED2 (zinc finger BED-type containing 2)
- ZFP42 (ZFP42 zinc finger protein)
- ZNF878 (zinc finger protein 878)

Weak evidence from PAR-CLIP, PMID 22100165 (29):
AKR1D1, COCH, DGKH, SLC16A6, GM2A, POLI, HMX3, FER, ATAD5, ANP32B, TRPS1, ECE1, BACE2, GUF1, KLHL23, ERI1, TBX18, CADM2, TRPV2, POLR1B, LYSET, MAPK8, ZSCAN21, FOXN2, SOX5,
CSRP1, UBXN2A, TNKS, LIN28B

Weak evidence from PAR-CLIP, PMID 22291592 (3):
- DTX3L (deltex E3 ubiquitin ligase 3L)
- GCK (glucokinase)
- DOCK9 (dedicator of cytokinesis 9)

Weak evidence from PAR-CLIP, PMID 23446348 (316):
ABCF1 ABHD13 ABHD18 ABI2 ACER3 ADAMTS4 ADCY9 ADCYAP1 ADH1B AGPS AJAP1 AKAP8 AMD1 AMER1 ANKRD44 APOOL AR ARHGAP21 ARHGAP42 ARHGEF33 ARID3A ARSJ ASB11 BACH2 BMP2
BMP2K BRI3BP BTBD19 BTG3 C10orf67 C1orf50 CA12 CALHM5 CAPN5 CARF CASD1 CCDC38 CCT4 CD180 CD226 CD55 CDCA4 CDKL1 CEP104 CFL2 CHAF1B CHRM3 CLEC2D CLVS2 CNOT6L
COL8A1 COPS8 CRADD CREB1 CREBZF CRIM1 CSMD1 CSRNP3 CTLA4 CUL2 CYGB CYP4F11 DCLRE1C DCUN1D3 DDI2 DDX55 DDX6 DEPTOR DGKG DMAC2L DNAAF10 DNAJB14 DOCK4 DTX4 DUSP7
E2F8 EFHC1 EIF2B1 ELF2 EMC7 ENTHD1 EPHA5 EPOR ETV6 EVI5 F2RL1 FAM182B FBXO48 FBXO9 FKBP14 FOCAD FRRS1 FZD5 G3BP2 GLRX2 GPATCH11 GPR141 GRAMD1B GRID1 GRIK3
GRIN2B GSK3B GSR GTF2H1 GTPBP2 H3C2 HIC2 HMGB2 HMGXB4 HOXA11 HOXC4 HOXD10 HS2ST1 HSP90AA1 HSPA13 IFNAR1 IFTAP IGF1 IKZF4 IL6ST IMPG2 INSYN1 ITGA1 ITPRIPL1 ITPRIPL2
KANSL1L KARS1 KAT6A KCNJ3 KCNJ6 KCNK12 KCNN3 KHSRP KLF7 KLHL9 KPNA4 KRT222 L2HGDH LARP1 LDLR LMTK2 LPAR3 LRP6 LRP8 LRRC63 MAN1A2 MAP3K12 MARCHF6 MARCKS MBNL3
MBTD1 MGAT4C MIPOL1 MLLT3 MMADHC MMP16 MON1B MYADM MYBL1 MYBPC1 NAA25 NAA40 NABP1 NCAM2 NDST1 NEXMIF NFIB NFIC NHSL3 NLGN4X NLK NLRP9 NONO NPTN NRF1
NRIP1 NTRK3 NUFIP2 OCIAD2 OTX1 PALM2AKAP2 PAPSS2 PAQR3 PCBP2 PCGF2 PCMTD1 PDCD10 PER1 PEX5L PHACTR2 PHEX PHF8 PHIP PIAS1 PIK3CG PIK3R1 PITPNC1 PLEKHA3 PLEKHA6 PLRG1
PLXDC2 POPDC1 POT1 POU2F2 PPARGC1A PPIP5K2 PPP1R1A PPP4R2 PRKCD PRKD3 PROX1 PRRX1 PTP4A2 PUM1 PURG PYHIN1 RAB3B RAB5B RABGAP1 RAPH1 RARS2 RBBP9 RC3H1 RCAN2 RPL23A
RPP14 RPS27A RPS7 RSBN1L RTN4RL1 RUNX1T1 SCIN SEC23IP SEMA3F SENP1 SENP3 SHOX2 SIPA1L3 SLC24A2 SLC25A27 SLC2A12 SLC30A4 SLC35E3 SLC35F6 SNX16 SP1 SPATA2 SPPL2A SPSB1 SRP72
STARD8 STN1 STRN SUCNR1 SULT1B1 SYP SYPL1 TACR3 TAFA1 TBPL1 TBX20 TENT4B TET2 THSD7A TMCO1 TNFRSF9 TNFSF9 TNIP1 TPPP TRIM13 TRIM2 TRIM23 TRMO TRPM6 TSLIG2
TSNARE1 TSPAN2 UGT2B4 UNG USF3 USP51 USP6NL VAMP4 VCAM1 VEGFA VENTX VHLL WASL WDR17 WDR72 WDR76 WNT5A XKR6 XRCC3 XRN1 YAF2 YWHAZ ZBED3 ZBTB16 ZBTB20
ZC3H6 ZDHHC5 ZER1 ZFHX3 ZIC5 ZMYM2 ZNF134 ZNF318 ZNF347 ZNF512B ZNF516 ZNF608 ZNF609 ZNF675 ZNF678 ZXDA

Weak evidence from PAR-CLIP, PMID 23592263 (20):
NPEPPS, NDUFB6, BTF3L4, TBL1XR1, BBX, TAF13, ARL5B, INSIG2, SNTB1, SLC38A1, ELL2, PTPRJ, MSANTD3, NUS1, WEE1, JMY, CGAS, SLC30A1, PTP4A1, CCL16

Weak evidence from PAR-CLIP, PMID 24398324 (5):
KCNK1, PLEKHF2, PSMD7, SMARCAD1, SNRPB2

Weak evidence from PAR-CLIP, PMID 26701625 (1):
- EN1 (engrailed homeobox 1)

Weak evidence from PAR-CLIP, PMID 27292025 (3):
- ANP32E (acidic nuclear phosphoprotein 32 family member E)
- MTURN (maturin, neural progenitor differentiation regulator homolog)
- PURA (purine rich element binding protein A)
